TREX1 dysfunction triggers the cGAS-STING cytosolic DNA sensing pathway
TREX1 – Apex predator of cytosolic DNA metabolism. Sean R. Simpson, et al. DNA Repair (Amst). ;94:102894-102894. PMC7985832, F2

Model of how TREX1 catalytic inactivity initiates IFN-I-dependent inflammation. TREX1 dysfunction allows cytosolic accrual of undegraded DNA, cGAS-dependent sensing, cGAMP synthesis, and activation of STING. STING recruitment of TBK1 and TBK1-dependent IRF3 phosphorylation triggers transcription of IFN-I genes, leading to chronic inflammation and autoimmunity.

Automatic matches of the figure's words to Homo sapiens gene names (unchecked): TREX1, IRF3, CGAS, TBK1
Automatic matches of the figure's words to Mus musculus gene names (unchecked): Trex1, Irf3, Cgas, Tbk1
